Haecon_GEMv05: Aminoacyl-tRNA biosynthesis
Organism: Haemonchus contortus
20 reactions and 20 genes.

1. L-Tyrosine:tRNA(Tyr) ligase (AMP-forming) (MAR05130), EC 6.1.1.1
   ATP + tRNA(tyr) + tyrosine → AMP + L-tyrosyl-tRNA(tyr) + PPi  (cytosol)
   Genes: V3C99_004497

2. L-Alanine:tRNA(Ala) ligase (AMP-forming) (MAR05131), EC 6.1.1.7
   alanine + ATP + tRNA(ala) → AMP + L-alanyl-tRNA(ala) + PPi  (cytosol)
   Genes: V3C99_003511

3. L-Arginine:tRNA(Arg) ligase (AMP-forming) (MAR05132), EC 6.1.1.19
   arginine + ATP + tRNA(arg) → AMP + L-arginyl-tRNA(arg) + PPi  (cytosol)
   Genes: V3C99_001316

4. L-Asparagine:tRNA(Asn) ligase (AMP-forming) (MAR05133), EC 6.1.1.22
   asparagine + ATP + tRNA(asn) → AMP + L-asparaginyl-tRNA(asn) + PPi  (cytosol)
   Genes: V3C99_006278

5. L-Aspartate:tRNA(Asp) ligase (AMP-forming) (MAR05134), EC 6.1.1.12
   aspartate + ATP + tRNA(asp) → AMP + L-aspartyl-tRNA(asp) + PPi  (cytosol)
   Genes: V3C99_001130

6. L-Glutamine:tRNA(Gln) ligase (AMP-forming) (MAR05136), EC 6.1.1.18
   ATP + glutamine + tRNA(gln) → AMP + L-glutaminyl-tRNA(gln) + PPi  (cytosol)
   Genes: V3C99_008052

7. glycine:tRNA(Gly) ligase (AMP-forming) (MAR05138), EC 6.1.1.14
   ATP + glycine + tRNA(gly) → AMP + glycyl-tRNA(gly) + PPi  (cytosol)
   Genes: V3C99_002295

8. L-Histidine:tRNA(His) ligase (AMP-forming) (MAR05139), EC 6.1.1.21
   ATP + histidine + tRNA(his) → AMP + L-histidyl-tRNA(his) + PPi  (cytosol)
   Genes: V3C99_009250

9. L-Isoleucine:tRNA(Ile) ligase (AMP-forming) (MAR05140), EC 6.1.1.5
   ATP + isoleucine + tRNA(ile) → AMP + L-isoleucyl-tRNA(ile) + PPi  (cytosol)
   Genes: V3C99_009162

10. L-Leucine:tRNA(Leu) ligase (AMP-forming) (MAR05141), EC 6.1.1.4
   ATP + leucine + tRNA(leu) → AMP + L-leucyl-tRNA(leu) + PPi  (cytosol)
   Genes: V3C99_001740

11. L-lysine:tRNALys ligase (AMP-forming) (MAR05142), EC 6.1.1.6
   ATP + lysine + tRNA(lys) → AMP + L-lysyl-tRNA(lys) + PPi  (cytosol)
   Genes: V3C99_001973

12. L-Methionine:tRNAMet ligase (AMP-forming) (MAR05143), EC 6.1.1.10
   ATP + methionine + tRNA(met) → AMP + L-methionyl-tRNA(met) + PPi  (cytosol)
   Genes: V3C99_007422

13. L-Phenylalanine:tRNA(Ala) ligase (AMP-forming) (MAR05145), EC 6.1.1.20
   ATP + phenylalanine + tRNA(phe) → AMP + L-phenylalanyl-tRNA(phe) + PPi  (cytosol)
   Genes: V3C99_001710 and V3C99_011026

14. L-Serine:tRNA(Ser) ligase (AMP-forming) (MAR05147), EC 6.1.1.11
   ATP + serine + tRNA(ser) → AMP + L-seryl-tRNA(ser) + PPi  (cytosol)
   Genes: V3C99_006811

15. L-Threonine:tRNA(Thr) ligase (AMP-forming) (MAR05148), EC 6.1.1.3
   ATP + threonine + tRNA(thr) → AMP + L-threonyl-tRNA(thr) + PPi  (cytosol)
   Genes: V3C99_006339

16. L-Valine:tRNAVal ligase (AMP-forming) (MAR05150), EC 6.1.1.9
   ATP + tRNA(val) + valine → AMP + L-valyl-tRNA(val) + PPi  (cytosol)
   Genes: V3C99_019115

17. L-Cysteine:tRNA(Cys) ligase (AMP-forming) (MAR05135_Human-GEM), EC 6.1.1.16
   ATP + cysteine + tRNA(cys) → AMP + L-cysteinyl-tRNA(cys) + PPi  (cytosol)
   Genes: ENSG00000110619

18. L-glutamate:tRNA(Glu) ligase (AMP-forming) (MAR05137_Human-GEM), EC 6.1.1.17
   ATP + glutamate + tRNA(glu) → AMP + L-glutamyl-tRNA(glu) + PPi  (cytosol)
   Genes: ENSG00000136628

19. L-proline:tRNA(Pro) ligase (AMP-forming) (MAR05146_Human-GEM), EC 6.1.1.15
   ATP + proline + tRNA(pro) → AMP + L-prolyl-tRNA(pro) + PPi  (cytosol)
   Genes: ENSG00000136628

20. L-Tryptophan -tRNA(Trp) ligase (AMP-forming) (MAR05149_Human-GEM), EC 6.1.1.2
   ATP + tRNA(trp) + tryptophan → AMP + L-tryptophanyl-tRNA(trp) + PPi  (cytosol)
   Genes: ENSG00000140105

Genes: V3C99_004497, V3C99_003511, V3C99_001316, V3C99_006278, V3C99_001130, V3C99_008052, V3C99_002295, V3C99_009250, V3C99_009162, V3C99_001740, V3C99_001973, V3C99_007422, V3C99_001710, V3C99_011026, V3C99_006811, V3C99_006339, V3C99_019115, ENSG00000110619, ENSG00000136628, ENSG00000140105